EC 5.1.1.1: alanine racemase (BRENDA) (part 8 of 8)
Reaction: L-alanine = D-alanine

Protein in Bacillus sp. (in: Bacteria) / Bacillus sp. (in: Bacteria) YM-1: studied in [Soda 1994]
Natural substrates and products in Bacillus sp. (in: Bacteria) / Bacillus sp. (in: Bacteria) YM-1: L-Ala -> ? (enzyme provides D-Ala as an essential building block for biosynthesis of the peptidoglycan layer of the cell wall) [Soda 1994]
Substrates and products in Bacillus sp. (in: Bacteria) / Bacillus sp. (in: Bacteria) YM-1: L-Ala -> D-Ala [Soda 1994]

Protein in Escherichia coli B / ATCC 11303: studied in [Thornberry 1991]
Natural substrates and products in Escherichia coli B / ATCC 11303: L-Ala -> ? [Thornberry 1991]
Substrates and products in Escherichia coli B / ATCC 11303: L-Ala -> D-Ala [Thornberry 1991]

Protein in Mycobacterium tuberculosis H37Rv: alr (P9WQA9) [Strych 2001, LeMagueres 2005, Priyadarshi 2009, Awasthy 2012]
Natural substrates and products in Mycobacterium tuberculosis H37Rv: L-alanine <=> D-alanine [Priyadarshi 2009, Awasthy 2012]
Substrates and products in Mycobacterium tuberculosis H37Rv: L-Ala <=> D-Ala [Strych 2001]

Protein in Pseudomonas fluorescens TM5-2: studied in [Ju 2005b, Ju 2011]
Substrates and products in Pseudomonas fluorescens TM5-2: D-alanine <=> L-alanine [Ju 2005b, Ju 2011]; L-alanine <=> D-alanine [Ju 2005b, Ju 2011]

Protein in Bacillus subtilis 168: alr1 (P10725), alr2 (P94494) [Pierce 2009]; racE (P94556) [Prosser 2016]
Natural substrates and products in Bacillus subtilis 168: L-alanine <=> D-alanine [Pierce 2009, Prosser 2016]

Protein in Pseudomonas fluorescens LRB3W1 / Pseudomonas putida KT 2240: studied in [Ju 2011]
Substrates and products in Pseudomonas fluorescens LRB3W1 / Pseudomonas putida KT 2240: D-alanine <=> L-alanine [Ju 2011]; L-alanine <=> D-alanine [Ju 2011]

Protein in Aeromonas hydrophila subsp. hydrophila HBNUAh01 / ATCC 7966 / DSM 30187 / JCM 1027 / KCTC 2358 / NCIMB 9240: alr-2 (A0KL98) [Wang 2017]
Natural substrates and products in Aeromonas hydrophila subsp. hydrophila HBNUAh01 / ATCC 7966 / DSM 30187 / JCM 1027 / KCTC 2358 / NCIMB 9240: L-alanine <=> D-alanine [Wang 2017]
Substrates and products in Aeromonas hydrophila subsp. hydrophila HBNUAh01 / ATCC 7966 / DSM 30187 / JCM 1027 / KCTC 2358 / NCIMB 9240: assay method optimization and validation, overview [Wang 2017]

Protein in Candidatus Pelagibacter ubique HTCC1062: metC (Q4FME3) [Ferla 2017]
Natural substrates and products in Candidatus Pelagibacter ubique HTCC1062: L-alanine <=> D-alanine [Ferla 2017]
Substrates and products in Candidatus Pelagibacter ubique HTCC1062: the Pelagibacter ubique cystathionine beta-lyase (CBL, EC 4.4.1.13) also shows a promiscuous alanine racemase (ALR) activity. CBL catalyzes the beta-elimination of cystathionine. The ALR activity of MBP-PuCBL is 40fold lower than its CBL activity [Ferla 2017]

Protein in Wolbachia pipientis wMel: aar (Q73GL9) (endosymbiont of Drosophila melanogaster) [Ferla 2017]
Natural substrates and products in Wolbachia pipientis wMel: L-alanine <=> D-alanine [Ferla 2017]; the enzyme is a physiologically bifunctional alanine/glutamate racemase (EC 5.1.1.1/EC 5.1.1.3), it is not highly active, but it is clearly sufficient. The metC encoded L-alanine/L-glutamate racemase is a multifunctional CBL/ALR. CBL (EC 4.4.1.13) activity is no longer required in these bacteria [Ferla 2017]

Protein in Staphylococcus sp.: studied in [Walsh 1989]
Substrates and products in Staphylococcus sp.: L-Ala -> D-Ala [Walsh 1989]

Protein in Salmonella enterica subsp. enterica serovar Typhimurium overproducing: overproducing strain [Esaki 1986]
Substrates and products in Salmonella enterica subsp. enterica serovar Typhimurium overproducing: L-Ala -> D-Ala [Esaki 1986]

Protein in Pseudomonas aeruginosa A237: studied in [Lacoste 1988]
Substrates and products in Pseudomonas aeruginosa A237: L-Ala -> D-Ala [Lacoste 1988]

Protein in Acidiphilium organovorum 13H: 13H [Seow 1998]
Substrates and products in Acidiphilium organovorum 13H: L-Ala <=> D-Ala (highly specific for Ala) [Seow 1998]

Protein in Medicago sativa L.: L. [Ono 2006]
Natural substrates and products in Medicago sativa L.: D-alanine <=> L-alanine [Ono 2006]

Protein in Burkholderia mallei ATCC 23344: alr (Q62JA4) [Zajdowicz 2011]
Substrates and products in Burkholderia mallei ATCC 23344: L-alanine -> D-alanine [Zajdowicz 2011]

Protein in Burkholderia pseudomallei K96243: dadX (Q63ME6), dadX (Q63SZ2) (dadX (Q63ME6): alanine racemase isoform 2; dadX (Q63SZ2): alanine racemase isoform 1) [Zajdowicz 2011]
Substrates and products in Burkholderia pseudomallei K96243: L-alanine -> D-alanine [Zajdowicz 2011]

Protein in Staphylococcus aureus Mu50: alr1 (P63479) [Scaletti 2012]
Natural substrates and products in Staphylococcus aureus Mu50: L-alanine <=> D-alanine [Scaletti 2012]

Protein in Acinetobacter baumannii OXA-23: isolated from a urine specimen of a patient hospitalized in Busan, Republic of Korea, gene alr [Nguyen 2013]
Natural substrates and products in Acinetobacter baumannii OXA-23: L-alanine <=> D-alanine [Nguyen 2013]

Protein in Oenococcus oeni PSU-1: OEOE_1641 (Q04DI1) (locus OEOE_1641, strain ATCC BAA-331/PSU-1) [Palani 2013]
Natural substrates and products in Oenococcus oeni PSU-1: L-alanine <=> D-alanine (catalyzes the interconversion of D-alanine and L-alanine) [Palani 2013]

Protein in Bacillus cereus DSA 1: motile strain isolated from gnocchi [Venir 2014]
Natural substrates and products in Bacillus cereus DSA 1: L-alanine <=> D-alanine [Venir 2014]

Protein in Mycobacterium tuberculosis ATCC 25618 / H37Rv: murI (P9WPW9) [Prosser 2016]
Natural substrates and products in Mycobacterium tuberculosis ATCC 25618 / H37Rv: L-alanine <=> D-alanine [Prosser 2016]

Protein in Streptomyces coelicolor ATCC BAA-471 / A3(2) / M145: alr (O86786) [Tassoni 2017]
Natural substrates and products in Streptomyces coelicolor ATCC BAA-471 / A3(2) / M145: L-alanine <=> D-alanine [Tassoni 2017]

Protein in Streptococcus mutans serotype c ATCC 700610 / UA159: alr (Q8DSF4) [Wei 2016, Liu 2018]
Natural substrates and products in Streptococcus mutans serotype c ATCC 700610 / UA159: L-alanine <=> D-alanine [Wei 2016, Liu 2018]

Protein in Pseudomonas aeruginosa ATCC 15692 / DSM 22644 / CIP 104116 / JCM 14847 / LMG 12228 / 1C / PRS 101 / PAO1: alr (Q9HUN4) [Azam 2016]
Natural substrates and products in Pseudomonas aeruginosa ATCC 15692 / DSM 22644 / CIP 104116 / JCM 14847 / LMG 12228 / 1C / PRS 101 / PAO1: L-alanine <=> D-alanine [Azam 2016]

Protein in Aeromonas hydrophila subsp. hydrophila HBNUAh01: alr-2 (A0KL98) (strain ATCC 7966 / DSM 30187 / JCM 1027 / KCTC 2358 / NCIMB 9240, very similar to strain HBNUAh01) [Liu 2015]
Natural substrates and products in Aeromonas hydrophila subsp. hydrophila HBNUAh01: L-alanine <=> D-alanine [Liu 2015]

Protein in Ligilactobacillus salivarius UCC 118: alr (Q1WV14) [Kobayashi 2015]
Natural substrates and products in Ligilactobacillus salivarius UCC 118: L-alanine <=> D-alanine [Kobayashi 2015]

Protein in no activity in Bacillus subtilis / no activity in Bacillus subtilis DN1686: D-Ala auxotrophic mutant [Pierce 2009]

Protein in no activity in Homo sapiens: studied in [Azam 2016]

References:
[Walsh 1989] Walsh, C.T. Enzymes in the D-alanine branch of bacterial cell wall peptidoglycan assembly (1989), J. Biol. Chem., 264, 2393-2396.
[Esaki 1986] Esaki, N.; Walsh, C.T. Biosynthetic alanine racemase of Salmonella typhimurium: purification and characterization of the enzyme encoded by the alr gene (1986), Biochemistry, 25, 3261-3267.
[Lacoste 1988] Lacoste, A.M.; Darriet, M.; Neuzil, E.; Le Goffic, F. Inhibition of alanine racemase by vinylglycine and its phosphonic analogue: a 1H nuclear magnetic resonance spectroscopy study (1988), Biochem. Soc. Trans., 16, 606-608.
[Soda 1994] Soda, K.; Esaki, N. Pyridoxal enzymes acting on D-amino acids (1994), Pure Appl. Chem., 66, 709-714.
[Thornberry 1991] Thornberry, N.A.; Bull, H.G.; Taub, D.; Wilson, K.E.; Gimenez-Gallego, G.; Rosegay, A.; Soderman, D.D.; Patchett, A.A. Mechanism-based inactivation of alanine racemase by 3-halovinylglycines (1991), J. Biol. Chem., 266, 21657-21665.
[Seow 1998] Seow, T.K.; Inagaki, K.; Tamura, T.; Soda, K.; Tanaka, H. Alanine racemase from an acidophile, Acidiphilium organovorum: purification and characterization (1998), Biosci. Biotechnol. Biochem., 62, 242-247.
[Strych 2001] Strych, U.; Penland, R.L.; Jimenez, M.; Krause, K.L.; Benedik, M.J. Characterization of the alanine racemases from two mycobacteria (2001), FEMS Microbiol. Lett., 196, 93-98.
[LeMagueres 2005] LeMagueres, P.; Im, H.; Ebalunode, J.; Strych, U.; Benedik, M.J.; Briggs, J.M.; Kohn, H.; Krause, K.L. The 1.9 A crystal structure of alanine racemase from Mycobacterium tuberculosis contains a conserved entryway into the active site (2005), Biochemistry, 44, 1471-1481.
[Ju 2005b] Ju, J.; Yokoigawa, K.; Misono, H.; Ohnishi, K. Cloning of alanine racemase genes from Pseudomonas fluorescens strains and oligomerization states of gene products expressed in Escherichia coli (2005), J. Biosci. Bioeng., 100, 409-417.
[Ono 2006] Ono, K.; Yanagida, K.; Oikawa, T.; Ogawa, T.; Soda, K. Alanine racemase of alfalfa seedlings (Medicago sativa L.): First evidence for the presence of an amino acid racemase in plants. [Erratum to document cited in CA144:463092] (2006), Phytochemistry, 67, 856-860.
[Pierce 2009] Pierce, K.J.; Salifu, S.P.; Tangney, M. Gene cloning and characterization of a second alanine racemase from Bacillus subtilis encoded by yncD (2009), FEMS Microbiol. Lett., 283, 69-74.
[Priyadarshi 2009] Priyadarshi, A.; Lee, E.H.; Sung, M.W.; Nam, K.H.; Lee, W.H.; Kim, E.E.; Hwang, K.Y. Structural insights into the alanine racemase from Enterococcus faecalis (2009), Biochim. Biophys. Acta, 1794, 1030-1040.
[Ju 2011] Ju, J.; Xu, S.; Furukawa, Y.; Zhang, Y.; Misono, H.; Minamino, T.; Namba, K.; Zhao, B.; Ohnishi, K. Correlation between catalytic activity and monomer-dimer equilibrium of bacterial alanine racemases (2011), J. Biochem., 149, 83-89.
[Zajdowicz 2011] Zajdowicz, S.L.; Jones-Carson, J.; Vazquez-Torres, A.; Jobling, M.G.; Gill, R.E.; Holmes, R.K. Alanine racemase mutants of Burkholderia pseudomallei and Burkholderia mallei and use of alanine racemase as a non-antibiotic-based selectable marker (2011), PLoS ONE, 6, e21523.
[Scaletti 2012] Scaletti, E.R.; Luckner, S.R.; Krause, K.L. Structural features and kinetic characterization of alanine racemase from Staphylococcus aureus (Mu50) (2012), Acta Crystallogr. Sect. D, 68, 82-92.
[Nguyen 2013] Nguyen, D.D.; Ngo, H.P.; Hong, M.K.; Pham, T.V.; Lee, J.H.; Lee, J.J.; Kwon, D.B.; Lee, S.H.; Kang, L.W. Expression, crystallization and preliminary X-ray crystallographic analysis of alanine racemase from Acinetobacter baumannii OXA-23 (2013), Acta Crystallogr. Sect. F, 69, 1041-1044.
[Palani 2013] Palani, K.; Burley, S.K.; Swaminathan, S. Structure of alanine racemase from Oenococcus oeni with bound pyridoxal 5'-phosphate (2013), Acta Crystallogr. Sect. F, 69, 15-19.
[Venir 2014] Venir, E.; Del Torre, M.; Cunsolo, V.; Saletti, R.; Musetti, R.; Stecchini, M.L. Involvement of alanine racemase in germination of Bacillus cereus spores lacking an intact exosporium (2014), Arch. Microbiol., 196, 79-85.
[Awasthy 2012] Awasthy, D.; Bharath, S.; Subbulakshmi, V.; Sharma, U. Alanine racemase mutants of Mycobacterium tuberculosis require D-alanine for growth and are defective for survival in macrophages and mice (2012), Microbiology, 158, 319-327.
[Prosser 2016] Prosser, G.A.; Rodenburg, A.; Khoury, H.; de Chiara, C.; Howell, S.; Snijders, A.P.; de Carvalho, L.P. Glutamate racemase is the primary target of beta-chloro-D-alanine in Mycobacterium tuberculosis (2016), Antimicrob. Agents Chemother., 60, 6091-6099 .
[Tassoni 2017] Tassoni, R.; van der Aart, L.T.; Ubbink, M.; van Wezel, G.P.; Pannu, N.S. Structural and functional characterization of the alanine racemase from Streptomyces coelicolor A3(2) (2017), Biochem. Biophys. Res. Commun., 483, 122-128 .
[Wang 2017] Wang, Y.; Yang, C.; Xue, W.; Zhang, T.; Liu, X.; Ju, J.; Zhao, B.; Liu, D. Selection and characterization of alanine racemase inhibitors against Aeromonas hydrophila (2017), BMC Microbiol., 17, 122-138 .
[Wei 2016] Wei, Y.; Qiu, W.; Zhou, X.D.; Zheng, X.; Zhang, K.K.; Wang, S.D.; Li, Y.Q.; Cheng, L.; Li, J.Y.; Xu, X.; Li, M.Y. Alanine racemase is essential for the growth and interspecies competitiveness of Streptococcus mutans (2016), Int. J. Oral Sci., 8, 231-238 .
[Azam 2016] Azam, M.A.; Jayaram, U. Inhibitors of alanine racemase enzyme a review (2016), J. Enzyme Inhib. Med. Chem., 31, 517-526 .
[Liu 2015] Liu, D.; Liu, X.; Zhang, L.; Jiao, H.; Ju, J.; Zhao, B. Biochemical characteristics of an alanine racemase from Aeromonas hydrophila HBNUAh01 (2015), Microbiology, 84, 202-209 .
[Liu 2018] Liu, S.; Wei, Y.; Zhou, X.; Zhang, K.; Peng, X.; Ren, B.; Chen, V.; Cheng, L.; Li, M. Function of alanine racemase in the physiological activity and cariogenicity of Streptococcus mutans (2018), Sci. Rep., 8, 5984 .
[Kobayashi 2015] Kobayashi, J.; Yukimoto, J.; Shimizu, Y.; Ohmori, T.; Suzuki, H.; Doi, K.; Ohshima, T. Characterization of Lactobacillus salivarius alanine racemase short-chain carboxylate-activation and the role of A131 (2015), SpringerPlus, 4, 639 .
[Ferla 2017] Ferla, M.P.; Brewster, J.L.; Hall, K.R.; Evans, G.B.; Patrick, W.M. Primordial-like enzymes from bacteria with reduced genomes (2017), Mol. Microbiol., 105, 508-524 .